Reaction: L-proline (MNXM114) + L-phenylalanine (MNXM741664) = Pro-Phe (MNXM738623) + H2O (WATER)
Mass and charge balanced.

The same reaction in each source database:
- BiGG: L-Phenylalanine + L-Proline = H2O H2O + Prolyl-Phenylalanine
- SABIO-RK: H2O + Pro-Phe = Phenylalanine + Proline
- VMH: Water + Prolyl-Phenylalanine => L-phenylalanine + L-proline

Names: Metabolism (Formation/Degradation) of ProPhe
EC numbers: 3.4.13
Source identifiers: BiGG PROPHEr, SABIO-RK 10587, VMH PROPHEr
MetaNetX MNXR129854
